# motAB

Organism: Bacillus subtilis 168
Source: DBTBS 4.1

Genes
Genes Synonyms Direction Genome position Function COG ID
motA mot - 1434433..1435245 COG1291N
motB mot - 1433676..1434461 COG1360N

Operon evidence: Northern blotting (1.6 kb transcript)
Reference: Gilman MZ & Chamberlin MJ (1983), Mirel DB, et al. (1992)

Promoters

Binding factor Regulation Location Absolute position Binding seq.(cis-element) Experimental evidence
SigD Promoter -42:+5 1435275..1435321 AATGTCCCTAAAGTTCCGGGCACCAAAACCGATATTAACCATAGACA Gilman MZ, et al. (1981): S1 RO, in-vitro transcription
Gilman MZ & Chamberlin ML (1982): S1

Terminator

Terminator sequence Absolute position Position from stop codon Free energy [kcal/mol] Downstream of
AAAAAGGAAGCCTTGTGACATATCAGGCTTCCTTTTTTTACTTATTA
     >>>>>>>>>>>>   <<<<<<<<<<<<
1433642..1433668
8..34
-15.6
motB
